MNXR201109: reaction in the MetaNetX namespace

Reaction: (2R)-2-hydroperoxytetradecanoate + H(+) = CO2 + tridecanal + H2O
Mass and charge balanced.
Compounds:
- (2R)-2-hydroperoxytetradecanoate (MNXM1114793; chebi:149617), C14H27O4, charge -1, SMILES CCCCCCCCCCCC[C@@H](OO)C(=O)[O-]
- H(+) (MNXM1; mnx:PROTON), H, charge 1, SMILES [H+]
- CO2 (MNXM13; chebi:16526), CO2, charge 0, SMILES O=C=O
- tridecanal (MNXM23685; chebi:89816), C13H26O, charge 0, SMILES CCCCCCCCCCCCC=O
- H2O (WATER; mnx:WATER), H2O, charge 0, SMILES [H]O[H]

The same reaction in each source database:
- Rhea 68488: (2R)-2-hydroperoxytetradecanoate + H(+) = tridecanal + CO2 + H2O
